Relations of Homo sapiens SBSPON in Comparative Toxicogenomics Database, through Pathway Commons
Gene-to-gene relations here were derived automatically, often by joining two papers through a shared chemical. They need not mean that one gene acts on the other.

SBSPON has its expression controlled by INS [PMID 28628672].
SBSPON is affected by 17beta-estradiol [PMID 25878060]; 2,2',5,5'-tetrachlorobiphenyl [PMID 36804509]; 2,3,7,8-tetrachlorodibenzodioxine [PMID 22298810]; 3-isobutyl-1-methyl-7H-xanthine [PMID 28628672]; 4-nonylphenol [PMID 23626723]; 4-tert-octylphenol [PMID 23626723]; CGP 52608 [PMID 28238834]; S-(1,2-dichlorovinyl)-L-cysteine [PMID 33725128]; all-trans-retinoic acid [PMID 23724009]; aristolochic acid A [PMID 33212167]; bazedoxifene [PMID 19914376]; benzo[a]pyrene [PMID 27901495]; bisphenol A [PMID 28628672, 31601247]; cyclosporin A [PMID 21865292, 27989131]; cytarabine [PMID 21198554]; dexamethasone [PMID 28628672]; entinostat [PMID 27188386]; fulvestrant [PMID 31601247]; indometacin [PMID 28628672]; methotrexate [PMID 24449571]; silicon dioxide [PMID 25895662]; theophylline [PMID 18951874]; valproic acid [PMID 23179753, 25979313, 28001369, 29154799].
SBSPON is in a complex with RORA.